Possible Caenorhabditis elegans genes, matched automatically to the figure's text: tra-3, fem-1, her-1, fem-2, tra-1, fem-3

Caption: Regulation of sexual fate in C. elegans focusing on the role of tra-3. (A) Simplified genetic pathway of somatic sex determination (; ; and references therein). Wild-type XX diploids are hermaphrodites, which are self-fertile females that produce first sperm, then oocytes, and XO diploids are males. The pathway consists of a cascade of negative regulatory interactions, whereby an upstream gene inhibits the activity of its downstream neighbor. The state of each gene (high/low) during XX or XO development is indicated. The decision to adopt a male or female somatic fate is determined by tra-1. The pathway has been modified to indicate that tra-2 is epistatic to tra-3 (this work). (B) Molecular model of the signal transduction pathway underlying the genetic pathway of somatic sex-determination. In XX hermaphrodites, TRA-2A is depicted as a multipass membrane protein that binds and represses FEM-3 through its carboxyl terminus, possibly by sequestration. We propose that TRA-3 is a protease that cleaves and potentiates the activity of TRA-2A (this work); however, the fate of the carboxy-terminal TRA-2A peptide is unknown. TRA-3 is present in both sexes (S. Sokol and P. Kuwabara, unpubl.).
Paper: Proteolysis in Caenorhabditis elegans sex determination: cleavage of TRA-2A by TRA-3. Sharon B. Sokol, et al. Genes Dev. 2000 Apr 15;14(8):901-906. PMC316540, F1
Pathway figure: Regulation of sexual fate in C
